MNXR129477: amidase

Reaction: L-Phenylalaninoylhydroxamic acid + NH4(+) = L-phenylalanine amide + hydroxylamine
Not balanced or not checked.
Compounds:
- L-Phenylalaninoylhydroxamic acid (MNXM168164; sabiorkM:24909)
- NH4(+) (MNXM729302; chebi:28938), H4N, charge 1, SMILES [H][N+]([H])([H])[H]
- L-phenylalanine amide (MNXM59504; chebi:21371), C9H12N2O, charge 0, SMILES NC(=O)[C@@H](N)CC1=CC=CC=C1
- hydroxylamine (MNXM730229; chebi:15429), H3NO, charge 0, SMILES [H]ON([H])[H]
EC numbers: 3.5.1.4 (amidase)

The same reaction in each source database:
- SABIO-RK 10145: Hydroxylamine + L-Phenylalaninamide = NH3 + L-Phenylalaninoylhydroxamic acid
